DNM2: innate immunity interactions
Curated in InnateDB. Organism: Homo sapiens.

- APP interacts with DNM2 (physical association). protein array, PMID 21832049
- Grap2 interacts with DNM2 (physical association). pull down, T cell, T-lymphocyte cell line, PMID 19523899